TRAF3IP1: innate immunity interactions
Curated in InnateDB. Organism: Homo sapiens.

- APP physically associates with TRAF3IP1 (physical association). protein array, PMID 21832049